ire-1 and xbp-1 in the C.elegans unfolded protein response
Organism: Caenorhabditis elegans
Type: Gene Ontology causal activity model

Activities in causal order:
1. protein serine/threonine kinase activity, enabled by ire-1 [PMID 11779465]
   occurs in: endoplasmic reticulum membrane [PMID 11779465]
   part of: IRE1-mediated unfolded protein response [PMID 11779465]
   directly positively regulates (+) step 2 (ire-1 RNA endonuclease activity) [PMID 11779465]

2. RNA endonuclease activity, enabled by ire-1 [PMID 11779465]
   input: xbp-1 [PMID 11780124]
   occurs in: endoplasmic reticulum membrane [PMID 11779465]
   part of: IRE1-mediated unfolded protein response [PMID 11779465]
   directly positively regulates (+) step 3 (xbp-1 DNA-binding transcription factor activity) [PMID 11780124]

3. DNA-binding transcription factor activity, enabled by xbp-1 [GO_REF:0000002]
   occurs in: nucleus [PMID 15317844]
   part of: IRE1-mediated unfolded protein response [PMID 11779465]

Gene products: ire-1, xbp-1